Organism: Escherichia coli K-12 MG1655
EC: 5.4.99.20
Location: Cytoplasmic
General function: Transcription
Specific function: Responsible for synthesis of pseudouridine from uracil- 2457 in 23S ribosomal RNA

Reactions
23S rRNA uridine(2457) => 23S rRNA pseudouridine(2457)

Gene Ontology
Function: binding; catalytic activity; intramolecular transferase activity; isomerase activity; nucleic acid binding; pseudouridine synthase activity; RNA binding
Process: cellular macromolecule metabolic process; macromolecule metabolic process; metabolic process; pseudouridine synthesis; RNA metabolic process; RNA modification

References
PMID 9278503, PMID 11720289, PMID 16738553, PMID 8905232

Protein: Ribosomal large subunit pseudouridine synthase E (rluE, b1135, UniProt P75966); also called rRNA pseudouridylate synthase E, rRNA-uridine isomerase E